Mir433 (MGI:MGI:3619404)
Organism: Mus musculus
Type: Gene Ontology causal activity model

Annotated activities:
- Mir433 acts causally upstream of or within long-term synaptic potentiation [expression pattern: PMID 25858512]
- Mir433 acts causally upstream of or within cellular response to lipopolysaccharide [direct assay: PMID 21247879]
- Mir433 acts causally upstream of or within cellular response to leukemia inhibitory factor [expression pattern: PMID 20439489]